One subsystem of iEC1368_DH5a, a genome-scale metabolic model of Escherichia coli DH5[alpha]: 6 reactions and 11 genes.
The model file names no subsystems; reactions are grouped by the subsystem or pathway that their identifiers have in BiGG, VMH, KEGG or MetaCyc, so a group may be only a fragment of its pathway.

1. Glutaminase, EC 6.3.5.2, 4.3.3.6, 6.3.5.5, 1.4.7.1, 6.3.5.4, 3.5.1.2, 6.3.4.2, 1.4.1.13, 3.5.1.38
   L-Glutamine + H2O → L-Glutamate + Ammonium  (periplasm)
   Genes: AnsB [locus_2218]

2. Glutamine synthetase, EC 6.3.1.2
   ATP + L-Glutamate + Ammonium → ADP + L-Glutamine + H+ + Phosphate  (cytosol)
   Genes: GlnA [locus_4240] or PuuA [locus_3226]

3. Glutaminase, EC 6.3.5.2, 4.3.3.6, 6.3.5.5, 1.4.7.1, 6.3.5.4, 3.5.1.2, 6.3.4.2, 1.4.1.13, 3.5.1.38
   L-Glutamine + H2O → L-Glutamate + Ammonium  (cytosol)
   Genes: PabB [locus_570] or YbaS [locus_2365] or YneH [locus_3488]

4. Glutamate Decarboxylase, EC 4.1.1.15
   L-Glutamate + H+ → 4-Aminobutanoate + CO2  (cytosol)
   Genes: Deleted [deleted] or GadB [locus_4298]

5. Glutamate dehydrogenase (NADP), EC 1.4.1.13, 1.4.1.3, 1.4.1.4
   L-Glutamate + H2O + NADP+ ⇌ 2-Oxoglutarate + H+ + NADPH + Ammonium  (cytosol)
   Genes: GdhA [locus_625]

6. Glutamate synthase (NADPH), EC 1.4.1.13
   2-Oxoglutarate + L-Glutamine + H+ + NADPH → 2 L-Glutamate + NADP+  (cytosol)
   Genes: GltB [locus_1623] and GltD [locus_1622]

Subsystem: Glutamate metabolism